Putrescine biosynthesis via agmatine pathway in Oryza sativa subsp. indica (Rice)

Class: Amine and polyamine biosynthesis

Sub-pathway: putrescine from agmatine
Step 1 of 1: Arginase 1, mitochondrial, gene B0616E02-H0507E05.7, UniProt B8AU84, EC 3.5.3.1, 3.5.3.11
  L-arginine + H2O = urea + L-ornithine [RHEA:20569] PMID:20631318
  agmatine + H2O = urea + putrescine [RHEA:13929]
  Cofactors: Mn(2+)
  Location: Mitochondrion
  Evidence for the pathway: by similarity
